An enzyme

## Reaction
ATP + O-alkylglycerone = ADP + O-alkylglycerone phosphate

## Reactions in KEGG
ATP + O-Alkylglycerone <=> ADP + O-Alkylglycerone phosphate (R03944)

## Substrates
ATP; O-alkylglycerone

## Products
ADP; O-alkylglycerone phosphate

Name of this enzyme: alkylglycerone kinase
EC 2.7.1.84
Class: Transferases > Transferring phosphorus-containing groups > Phosphotransferases with an alcohol group as acceptor
Systematic name: ATP:O-alkylglycerone phosphotransferase
Also called: alkyldihydroxyacetone kinase (phosphorylating); alkyldihydroxyacetone kinase

## History
EC 2.7.1.84 created 1976

## References
Chae K et al. Reductase, phosphatase, and kinase activities in the metabolism of alkyldihydroxyacetone phosphate and alkyldihydroxyacetone. J Biol Chem 248:6718-23 (1973) PMID:4147653
